Reaction: long-chain-aldehyde:NADP+ oxidoreductase (acyl-CoA-forming)
KEGG reaction R02620

Equation:
Long-chain aldehyde + CoA + NADP+ <=> Long-chain acyl-CoA + NADPH + H+

Compounds:
* NADPH (C00005, C21H30N7O17P3)
* NADP+ (C00006, C21H29N7O17P3)
* CoA (C00010, C21H36N7O16P3S)
* H+ (C00080, H)
* Long-chain aldehyde (C00609, C3H5OR)
* Long-chain acyl-CoA (C02843, C23H38N7O17P3S(CH2)2n)

Substrate-product pairs:
* NADPH / NADP+ (RC00001)
* CoA / Long-chain acyl-CoA (RC00004)
* Long-chain aldehyde / Long-chain acyl-CoA (RC00184)

Pathways:
* Cutin, suberine and wax biosynthesis (map00073)
* Biosynthesis of secondary metabolites (map01110)

Enzymes:
* long-chain acyl-protein thioester reductase (EC 1.2.1.50)
* (EC 1.2.1.-)

Orthologs:
* fatty acyl-CoA reductase (acr1, K28140)

Cross-references:
* RHEA: 15440
